Regulon: LexA regulon
Species: Shewanella sp MR-7
Database: RegPrecise 3
Biological process: SOS response
Effector: DNA damage
Regulator family: LexA
Regulator locus tag: Shewmr7_3862
Regulog: LexA - Shewanellaceae
Regulator type: Transcription factor
Regulation mode: repressor
Size: 17 genes in 11 operons
Method: comparative genomics reconstruction; positions are relative to the first gene's start codon

Regulated operons:
- lexA-sulA. Sites: TACTGTATATACTAACAGTA at -45 (score 5.9); AACTGTATAGAAAAACAGGA at -26 (score 5). Genes: lexA (Shewmr7_3862): SOS-response repressor and protease LexA (EC 3.4.21.88); sulA (Shewmr7_3863): Cell division inhibitor sulA.
- recA-recX. Site: TACTGTATGATTGTACAGTA at -128 (score 5.6). Genes: recA (Shewmr7_1196): Recombinase A; recX (Shewmr7_1197): Regulatory protein RecX.
- recN. Sites: TACTGTATATAAATTCAGTA at -72 (score 5.9); TACTGTTTATCAATACAGTG at -50 (score 5.6). Genes: recN (Shewmr7_1170): DNA repair protein RecN.
- topB. Site: CACTGTAATTATATCCAGTA at 30 (score 5.6). Genes: topB (Shewmr7_1498): DNA topoisomerase III (EC 5.99.1.2).
- dinG-SO1818-SO1817. Site: CACTGTTATTATGTACAGCA at -43 (score 5.4). Genes: dinG (Shewmr7_2538): ATP-dependent helicase DinG/Rad3; SO1818 (Shewmr7_2539): protein of unknown function DUF81; SO1817 (Shewmr7_2540): Primosomal replication protein N prime-like protein.
- yebG-yebR. Site: TACTGTATATAAAAACAGTG at -31 (score 6). Genes: yebG (Shewmr7_1745): SOS regulon DNA damage-inducible protein; yebR (Shewmr7_1746): COG1956, GAF domain-containing protein.
- dinB. Site: TACTGTTTTTATATACAGTA at -44 (score 6.1). Genes: dinB (Shewmr7_0985): DNA polymerase IV (EC 2.7.7.7).
- recG. Site: ATATGTATAAATTCACAGTG at -21 (score 4.3). Genes: recG (Shewmr7_3672): ATP-dependent DNA helicase RecG (EC 3.6.1.-).
- umuD-umuC. Site: TACTGTATTTATATACAGTA at 14 (score 6.2). Genes: umuD (Shewmr7_2195): DNA polymerase V, subunit UmuD; umuC (Shewmr7_2196): DNA polymerase V, subunit UmuC.
- ogr. Site: TACTGTTTAAAAAAACAGTA at -82 (score 5.9). Genes: ogr (Shewmr7_0718): phage transcriptional activator, Ogr/delta.
- xerD. Site: TACTGTATAAAACAACAGTA at -39 (score 5.4). Genes: xerD (Shewmr7_2132): Site-specific recombinase XerD.
